Targeting Mitochondria and Reactive Oxygen Species-Driven Pathogenesis in Diabetic Nephropathy
Targeting Mitochondria and Reactive Oxygen Species-Driven Pathogenesis in Diabetic Nephropathy. Runa Lindblom, et al. Rev Diabet Stud. 2015 Spring-Summer;12(1-2):134-156. PMC5397988, F2

The presence of high levels of ROS/NS can lead to downstream activation of cell death pathways. The type of cell death that occurs depends on the parts of the cell that are damaged. For example, oxidized protein damage can induce ER stress and mediate mitochondrial-independent cell death. However, crosstalk with the mitochondria can induce apoptosis via release of cytochrome c if suitable stimuli are present. DNA damage by ROS/NS can induce a range of signaling pathways, including the upregulation of gene expression of the cell surface markers FAS-L and TRAIL. These markers encourage cytotoxic immune cells to bind and activate the extrinsic apoptosis pathway. Furthermore, communication with mitochondria can lead to apoptotic or necrotic cell death if ATP is depleted. Activation of Bax and Bak can cause mitochondrial pore formation and opening, resulting in either mitochondrial swelling and necrosis or apoptosis via cytochrome c release. This process can be blocked by the anti-apoptotic protein BCl-2. The persistence of ROS/NS in diabetes may result in loss of cell mass and subsequent decrease in renal function.

Automatic matches of the figure's words to Homo sapiens gene names (unchecked): BID, BAX, FAS
